Prickle3: innate immunity interactions
Curated in InnateDB. Organism: Mus musculus.

- Stat4 interacts with Prickle3 (transcriptional regulation; Prickle3 dna). chromatin immunoprecipitation array, CD4-positive helper T cell, PMID 19710469